Sonntag2012 - mTOR model - IRS dependent regulation of AMPK by insulin (BioModels BIOMD0000000580)

Organism: Homo sapiens; Mus musculus
Publication: PMID 22452783
Annotated as: GO:0032869, GO:2000479

Sonntag2012 - mTOR model - IRS dependent regulation of AMPK by insulin
TSC1-TSC2 complex has two states: 1) active (TSC1_TSC2_pS1387), regulated by AMPK_pT172; 2) inactive (TSC1_TSC2_pT1462) regulated by Akt_pT308. Particularly, mTORC1 is inhibited by TSC1_TSC2 in active state. AMPK is activated at T172 by the species IRS1_p activated by the insulin receptor upon insulin stimulation. Consequently, AMPK_pT172 is inhibited by mTORC1_pS2448 indirectly by the p70-S6K-negative feedback loop.
This model is described in the article:
A modelling-experimental approach reveals insulin receptor substrate (IRS)-dependent regulation of adenosine monosphosphate-dependent kinase (AMPK) by insulin.
Sonntag AG, Dalle Pezze P, Shanley DP, Thedieck K.
FEBS J. 2012 Sep; 279(18): 3314-3328
Abstract:
Mammalian target of rapamycin (mTOR) kinase responds to growth factors, nutrients and cellular energy status and is a central controller of cellular growth. mTOR exists in two multiprotein complexes that are embedded into a complex signalling network. Adenosine monophosphate-dependent kinase (AMPK) is activated by energy deprivation and shuts off adenosine 5'-triphosphate (ATP)-consuming anabolic processes, in part via the inactivation of mTORC1. Surprisingly, we observed that AMPK not only responds to energy deprivation but can also be activated by insulin, and is further induced in mTORC1-deficient cells. We have recently modelled the mTOR network, covering both mTOR complexes and their insulin and nutrient inputs. In the present study we extended the network by an AMPK module to generate the to date most comprehensive data-driven dynamic AMPK-mTOR network model. In order to define the intersection via which AMPK is activated by the insulin network, we compared simulations for six different hypothetical model structures to our observed AMPK dynamics. Hypotheses ranking suggested that the most probable intersection between insulin and AMPK was the insulin receptor substrate (IRS) and that the effects of canonical IRS downstream cues on AMPK would be mediated via an mTORC1-driven negative-feedback loop. We tested these predictions experimentally in multiple set-ups, where we inhibited or induced players along the insulin-mTORC1 signalling axis and observed AMPK induction or inhibition. We confirmed the identified model and therefore report a novel connection within the insulin-mTOR-AMPK network: we conclude that AMPK is positively regulated by IRS and can be inhibited via the negative-feedback loop.

Compartments: Cell (size 1) BTO:0000567

Species
- IR_beta: initial 16.5607; UniProt P06213 INSR
- IR_beta_pY1146: initial 0; UniProt P06213 INSR
- IR_beta_refractory: initial 0; UniProt P06213 INSR
- IRS1: initial 18.9345; UniProt P35568 IRS1; UniProt P42336 PIK3CA
- IRS1_p: initial 0; UniProt P35568 IRS1; UniProt P42336 PIK3CA
- IRS1_pS636: initial 0; UniProt P35568 IRS1; UniProt P42336 PIK3CA
- AMPK: initial 20.5064; UniProt Q13131 PRKAA1; UniProt P54619 PRKAG1; UniProt Q9Y478 PRKAB1
- AMPK_pT172: initial 0; UniProt Q13131 PRKAA1; UniProt Q9Y478 PRKAB1; UniProt P54619 PRKAG1
- Akt_T308: initial 21.4109; UniProt P31749 AKT1
- Akt_pT308: initial 0; UniProt P31749 AKT1
- Akt_S473: initial 12.2517; UniProt P31749 AKT1
- Akt_pS473: initial 0; UniProt P31749 AKT1
- mTORC1: initial 25.14; UniProt P42345 MTOR
- mTORC1_pS2448: initial 0; UniProt P42345 MTOR
- mTORC2: initial 18.7959; UniProt P42345 MTOR
- mTORC2_pS2481: initial 0; UniProt P42345 MTOR
- p70S6K: initial 14.301; UniProt P23443 RPS6KB1
- p70S6K_pT389: initial 0; UniProt P23443 RPS6KB1
- PRAS40_T246: initial 13.5613; UniProt Q96B36 AKT1S1
- PRAS40_pT246: initial 0; UniProt Q96B36 AKT1S1
- PRAS40_S183: initial 17.55; UniProt Q96B36 AKT1S1
- PRAS40_pS183: initial 0; UniProt Q96B36 AKT1S1
- TSC1_TSC2_pT1462: initial 14.9175; UniProt P49815 TSC2; UniProt Q92574 TSC1
- TSC1_TSC2_pS1387: initial 0; UniProt P49815 TSC2; UniProt Q92574 TSC1
- PI3K_variant: initial 18.9345
- PI3K_variant_p: initial 0
- Insulin: initial 10; fixed; UniProt P01308 INS
- Amino_Acids: initial 10; fixed
- IR_beta_pY1146_obs: initial 0; fixed; UniProt P06213 INSR
- IRS1_pS636_obs: initial 0; fixed; UniProt P35568 IRS1; UniProt P42336 PIK3CA
- AMPK_pT172_obs: initial 0; fixed; UniProt Q9Y478 PRKAB1; UniProt P54619 PRKAG1; UniProt Q13131 PRKAA1
- Akt_pT308_obs: initial 0; fixed; UniProt P31749 AKT1
- Akt_pS473_obs: initial 0; fixed; UniProt P31749 AKT1
- TSC1_TSC2_pS1387_obs: initial 0; fixed; UniProt P49815 TSC2; UniProt Q92574 TSC1
- mTOR_pS2448_obs: initial 0; fixed; UniProt P42345 MTOR
- mTOR_pS2481_obs: initial 0; fixed; UniProt P42345 MTOR
- p70S6K_pT389_obs: initial 0; fixed; UniProt P23443 RPS6KB1
- PRAS40_pT246_obs: initial 0; fixed; UniProt Q96B36 AKT1S1
- PRAS40_pS183_obs: initial 0; fixed; UniProt Q96B36 AKT1S1

Reactions
1. IR_beta_phosphorylation_by_Insulin: IR_beta => IR_beta_pY1146
   modifiers: Insulin (raises the rate), IR_beta
   rate = Cell * function_4_IR_beta_phosphorylation_by_Insulin(IR_beta, IR_beta_phosphorylation_by_Insulin, Insulin)
2. IR_beta_pY1146_dephosphorylation: IR_beta_pY1146 => IR_beta_refractory
   modifier: IR_beta_pY1146
   rate = Cell * IR_beta_pY1146_dephosphorylation * IR_beta_pY1146
3. IR_beta_ready: IR_beta_refractory => IR_beta
   modifier: IR_beta_refractory
   rate = Cell * IR_beta_ready * IR_beta_refractory
4. IRS1_phosphorylation_by_IR_beta_pY1146: IRS1 => IRS1_p
   modifiers: IR_beta_pY1146 (raises the rate), IRS1
   rate = Cell * function_4_IRS1_phosphorylation_by_IR_beta_pY1146(IRS1, IRS1_phosphorylation_by_IR_beta_pY1146, IR_beta_pY1146)
5. IRS1_p_phosphorylation_by_p70S6K_pT389: IRS1_p => IRS1_pS636
   modifiers: p70S6K_pT389 (raises the rate), IRS1_p
   rate = Cell * function_4_IRS1_p_phosphorylation_by_p70S6K_pT389(IRS1_p, IRS1_p_phosphorylation_by_p70S6K_pT389, p70S6K_pT389)
6. IRS1_pS636_dephosphorylation: IRS1_pS636 => IRS1
   modifier: IRS1_pS636
   rate = Cell * IRS1_pS636_dephosphorylation * IRS1_pS636
7. AMPK_T172_phosphorylation: AMPK => AMPK_pT172
   modifiers: IRS1_p (raises the rate), AMPK
   rate = Cell * function_4_AMPK_T172_phosphorylation(AMPK, AMPK_T172_phosphorylation, IRS1_p)
8. AMPK_pT172_dephosphorylation: AMPK_pT172 => AMPK
   modifier: AMPK_pT172
   rate = Cell * AMPK_pT172_dephosphorylation * AMPK_pT172
9. Akt_pT308_dephosphorylation: Akt_pT308 => Akt_T308
   modifier: Akt_pT308
   rate = Cell * Akt_pT308_dephosphorylation * Akt_pT308
10. Akt_pS473_dephosphorylation: Akt_pS473 => Akt_S473
   modifier: Akt_pS473
   rate = Cell * Akt_pS473_dephosphorylation * Akt_pS473
11. Akt_S473_phosphorylation_by_mTORC2_pS2481_n_IRS1_p: Akt_S473 => Akt_pS473
   modifiers: mTORC2_pS2481 (raises the rate), IRS1_p (raises the rate), Akt_S473
   rate = Cell * function_4_Akt_S473_phosphorylation_by_mTORC2_pS2481_n_IRS1_p(Akt_S473, Akt_S473_phosphorylation_by_mTORC2_pS2481_n_IRS1_p, IRS1_p, mTORC2_pS2481)
12. Akt_T308_phosphorylation_by_IRS1_p: Akt_T308 => Akt_pT308
   modifiers: IRS1_p (raises the rate), Akt_T308
   rate = Cell * function_4_Akt_T308_phosphorylation_by_IRS1_p(Akt_T308, Akt_T308_phosphorylation_by_IRS1_p, IRS1_p)
13. mTORC1_pS2448_dephosphorylation_by_TSC1_TSC2_pS1387: mTORC1_pS2448 => mTORC1
   modifiers: TSC1_TSC2_pS1387 (raises the rate), mTORC1_pS2448
   rate = Cell * function_4_mTORC1_pS2448_dephosphorylation_by_TSC1_TSC2_pS1387(TSC1_TSC2_pS1387, mTORC1_pS2448, mTORC1_pS2448_dephosphorylation_by_TSC1_TSC2_pS1387)
14. mTORC1_S2448_activation_by_Amino_Acids: mTORC1 => mTORC1_pS2448
   modifiers: Amino_Acids (raises the rate), mTORC1
   rate = Cell * function_4_mTORC1_S2448_activation_by_Amino_Acids(Amino_Acids, mTORC1, mTORC1_S2448_activation_by_Amino_Acids)
15. mTORC2_pS2481_dephosphorylation: mTORC2_pS2481 => mTORC2
   modifier: mTORC2_pS2481
   rate = Cell * mTORC2_pS2481_dephosphorylation * mTORC2_pS2481
16. mTORC2_S2481_phosphorylation_by_PI3K_variant_p: mTORC2 => mTORC2_pS2481
   modifiers: PI3K_variant_p (raises the rate), mTORC2
   rate = Cell * function_4_mTORC2_S2481_phosphorylation_by_PI3K_variant_p(PI3K_variant_p, mTORC2, mTORC2_S2481_phosphorylation_by_PI3K_variant_p)
17. p70S6K_pT389_dephosphorylation: p70S6K_pT389 => p70S6K
   modifier: p70S6K_pT389
   rate = Cell * p70S6K_pT389_dephosphorylation * p70S6K_pT389
18. p70S6K_T389_phosphorylation_by_mTORC1_pS2448: p70S6K => p70S6K_pT389
   modifiers: mTORC1_pS2448 (raises the rate), p70S6K
   rate = Cell * function_4_p70S6K_T389_phosphorylation_by_mTORC1_pS2448(mTORC1_pS2448, p70S6K, p70S6K_T389_phosphorylation_by_mTORC1_pS2448)
19. PRAS40_pS183_dephosphorylation: PRAS40_pS183 => PRAS40_S183
   modifier: PRAS40_pS183
   rate = Cell * PRAS40_pS183_dephosphorylation * PRAS40_pS183
20. PRAS40_pT246_dephosphorylation: PRAS40_pT246 => PRAS40_T246
   modifier: PRAS40_pT246
   rate = Cell * PRAS40_pT246_dephosphorylation * PRAS40_pT246
21. PRAS40_S183_phosphorylation_by_mTORC1_pS2448: PRAS40_S183 => PRAS40_pS183
   modifiers: mTORC1_pS2448 (raises the rate), PRAS40_S183
   rate = Cell * function_4_PRAS40_S183_phosphorylation_by_mTORC1_pS2448(PRAS40_S183, PRAS40_S183_phosphorylation_by_mTORC1_pS2448, mTORC1_pS2448)
22. PRAS40_T246_phosphorylation_by_Akt_pT308: PRAS40_T246 => PRAS40_pT246
   modifiers: Akt_pT308 (raises the rate), PRAS40_T246
   rate = Cell * function_4_PRAS40_T246_phosphorylation_by_Akt_pT308(Akt_pT308, PRAS40_T246, PRAS40_T246_phosphorylation_by_Akt_pT308)
23. TSC1_TSC2_S1387_phosphorylation_by_AMPK_pT172: TSC1_TSC2_pT1462 => TSC1_TSC2_pS1387
   modifiers: AMPK_pT172 (raises the rate), TSC1_TSC2_pT1462
   rate = Cell * function_4_TSC1_TSC2_S1387_phosphorylation_by_AMPK_pT172(AMPK_pT172, TSC1_TSC2_S1387_phosphorylation_by_AMPK_pT172, TSC1_TSC2_pT1462)
24. TSC1_TSC2_T1462_phosphorylation_by_Akt_pT308: TSC1_TSC2_pS1387 => TSC1_TSC2_pT1462
   modifiers: Akt_pT308 (raises the rate), TSC1_TSC2_pS1387
   rate = Cell * function_4_TSC1_TSC2_T1462_phosphorylation_by_Akt_pT308(Akt_pT308, TSC1_TSC2_T1462_phosphorylation_by_Akt_pT308, TSC1_TSC2_pS1387)
25. PI3K_variant_p_dephosphorylation: PI3K_variant_p => PI3K_variant
   modifier: PI3K_variant_p
   rate = Cell * PI3K_variant_p_dephosphorylation * PI3K_variant_p
26. PI3K_variant_phosphorylation_by_IR_beta_pY1146: PI3K_variant => PI3K_variant_p
   modifiers: IR_beta_pY1146 (raises the rate), PI3K_variant
   rate = Cell * function_4_PI3K_variant_phosphorylation_by_IR_beta_pY1146(IR_beta_pY1146, PI3K_variant, PI3K_variant_phosphorylation_by_IR_beta_pY1146)

Rules and equations
- Amino_Acids = {0 if time < -1; otherwise {0 if time < 0; otherwise 10}}
- Akt_pT308_obs = scale_Akt_pT308_obs * Akt_pT308
- TSC1_TSC2_pS1387_obs = scale_TSC1_TSC2_pS1387_obs * TSC1_TSC2_pS1387
- PRAS40_pS183_obs = scale_PRAS40_pS183_obs * PRAS40_pS183
- IR_beta_pY1146_obs = scale_IR_beta_pY1146_obs * IR_beta_pY1146
- Insulin = {0 if time < -1; otherwise {0 if time < 0; otherwise 10}}
- IRS1_pS636_obs = scale_IRS1_pS636_obs * IRS1_pS636
- Akt_pS473_obs = scale_Akt_pS473_obs * Akt_pS473
- AMPK_pT172_obs = scale_AMPK_pT172_obs * AMPK_pT172
- mTOR_pS2448_obs = scale_mTOR_pS2448_obs * mTORC1_pS2448
- p70S6K_pT389_obs = scale_p70S6K_pT389_obs * p70S6K_pT389
- mTOR_pS2481_obs = scale_mTOR_pS2481_obs * mTORC2_pS2481
- PRAS40_pT246_obs = scale_PRAS40_pT246_obs * PRAS40_pT246

Functions
- function_4_IR_beta_phosphorylation_by_Insulin(IR_beta, IR_beta_phosphorylation_by_Insulin, Insulin) = IR_beta_phosphorylation_by_Insulin * IR_beta * Insulin
- function_4_IRS1_phosphorylation_by_IR_beta_pY1146(IRS1, IRS1_phosphorylation_by_IR_beta_pY1146, IR_beta_pY1146) = IRS1_phosphorylation_by_IR_beta_pY1146 * IRS1 * IR_beta_pY1146
- function_4_IRS1_p_phosphorylation_by_p70S6K_pT389(IRS1_p, IRS1_p_phosphorylation_by_p70S6K_pT389, p70S6K_pT389) = IRS1_p_phosphorylation_by_p70S6K_pT389 * IRS1_p * p70S6K_pT389
- function_4_AMPK_T172_phosphorylation(AMPK, AMPK_T172_phosphorylation, IRS1_p) = AMPK_T172_phosphorylation * AMPK * IRS1_p
- function_4_Akt_S473_phosphorylation_by_mTORC2_pS2481_n_IRS1_p(Akt_S473, Akt_S473_phosphorylation_by_mTORC2_pS2481_n_IRS1_p, IRS1_p, mTORC2_pS2481) = Akt_S473_phosphorylation_by_mTORC2_pS2481_n_IRS1_p * Akt_S473 * mTORC2_pS2481 * IRS1_p
- function_4_Akt_T308_phosphorylation_by_IRS1_p(Akt_T308, Akt_T308_phosphorylation_by_IRS1_p, IRS1_p) = Akt_T308_phosphorylation_by_IRS1_p * Akt_T308 * IRS1_p
- function_4_mTORC1_pS2448_dephosphorylation_by_TSC1_TSC2_pS1387(TSC1_TSC2_pS1387, mTORC1_pS2448, mTORC1_pS2448_dephosphorylation_by_TSC1_TSC2_pS1387) = mTORC1_pS2448_dephosphorylation_by_TSC1_TSC2_pS1387 * mTORC1_pS2448 * TSC1_TSC2_pS1387
- function_4_mTORC1_S2448_activation_by_Amino_Acids(Amino_Acids, mTORC1, mTORC1_S2448_activation_by_Amino_Acids) = mTORC1_S2448_activation_by_Amino_Acids * mTORC1 * Amino_Acids
- function_4_mTORC2_S2481_phosphorylation_by_PI3K_variant_p(PI3K_variant_p, mTORC2, mTORC2_S2481_phosphorylation_by_PI3K_variant_p) = mTORC2_S2481_phosphorylation_by_PI3K_variant_p * mTORC2 * PI3K_variant_p
- function_4_p70S6K_T389_phosphorylation_by_mTORC1_pS2448(mTORC1_pS2448, p70S6K, p70S6K_T389_phosphorylation_by_mTORC1_pS2448) = p70S6K_T389_phosphorylation_by_mTORC1_pS2448 * p70S6K * mTORC1_pS2448
- function_4_PRAS40_S183_phosphorylation_by_mTORC1_pS2448(PRAS40_S183, PRAS40_S183_phosphorylation_by_mTORC1_pS2448, mTORC1_pS2448) = PRAS40_S183_phosphorylation_by_mTORC1_pS2448 * PRAS40_S183 * mTORC1_pS2448
- function_4_PRAS40_T246_phosphorylation_by_Akt_pT308(Akt_pT308, PRAS40_T246, PRAS40_T246_phosphorylation_by_Akt_pT308) = PRAS40_T246_phosphorylation_by_Akt_pT308 * PRAS40_T246 * Akt_pT308
- function_4_TSC1_TSC2_S1387_phosphorylation_by_AMPK_pT172(AMPK_pT172, TSC1_TSC2_S1387_phosphorylation_by_AMPK_pT172, TSC1_TSC2_pT1462) = TSC1_TSC2_S1387_phosphorylation_by_AMPK_pT172 * TSC1_TSC2_pT1462 * AMPK_pT172
- function_4_TSC1_TSC2_T1462_phosphorylation_by_Akt_pT308(Akt_pT308, TSC1_TSC2_T1462_phosphorylation_by_Akt_pT308, TSC1_TSC2_pS1387) = TSC1_TSC2_T1462_phosphorylation_by_Akt_pT308 * TSC1_TSC2_pS1387 * Akt_pT308
- function_4_PI3K_variant_phosphorylation_by_IR_beta_pY1146(IR_beta_pY1146, PI3K_variant, PI3K_variant_phosphorylation_by_IR_beta_pY1146) = PI3K_variant_phosphorylation_by_IR_beta_pY1146 * PI3K_variant * IR_beta_pY1146

Parameters
IR_beta_phosphorylation_by_Insulin = 0.124273; IR_beta_pY1146_dephosphorylation = 0.396235; IR_beta_ready = 0.053277; IRS1_phosphorylation_by_IR_beta_pY1146 = 0.00491599; IRS1_p_phosphorylation_by_p70S6K_pT389 = 1682.75; IRS1_pS636_dephosphorylation = 0.01305; AMPK_T172_phosphorylation = 9.79766; AMPK_pT172_dephosphorylation = 0.0107215; Akt_pT308_dephosphorylation = 0.00335545; Akt_pS473_dephosphorylation = 0.00640216; Akt_S473_phosphorylation_by_mTORC2_pS2481_n_IRS1_p = 13.1442; Akt_T308_phosphorylation_by_IRS1_p = 6.91811
mTORC1_pS2448_dephosphorylation_by_TSC1_TSC2_pS1387 = 0.0106652; mTORC1_S2448_activation_by_Amino_Acids = 0.00438916; mTORC2_pS2481_dephosphorylation = 0.0183735; mTORC2_S2481_phosphorylation_by_PI3K_variant_p = 0.375353; p70S6K_pT389_dephosphorylation = 0.0113512; p70S6K_T389_phosphorylation_by_mTORC1_pS2448 = 0.00184043; PRAS40_pS183_dephosphorylation = 2.33014; PRAS40_pT246_dephosphorylation = 1.60513; PRAS40_S183_phosphorylation_by_mTORC1_pS2448 = 0.187621; PRAS40_T246_phosphorylation_by_Akt_pT308 = 0.137729; TSC1_TSC2_S1387_phosphorylation_by_AMPK_pT172 = 0.0365589; TSC1_TSC2_T1462_phosphorylation_by_Akt_pT308 = 0.0177562
PI3K_variant_p_dephosphorylation = 10; PI3K_variant_phosphorylation_by_IR_beta_pY1146 = 0.01; scale_IR_beta_pY1146_obs = 1; scale_IRS1_pS636_obs = 1; scale_AMPK_pT172_obs = 1; scale_Akt_pT308_obs = 1; scale_Akt_pS473_obs = 1; scale_TSC1_TSC2_pS1387_obs = 1; scale_mTOR_pS2448_obs = 1; scale_mTOR_pS2481_obs = 1; scale_p70S6K_pT389_obs = 1; scale_PRAS40_pT246_obs = 1
scale_PRAS40_pS183_obs = 1